Organism: Corynebacterium aurimucosum ATCC 700975
Source: RegPrecise 3
Regulator type: Transcription factor
Regulation mode: repressor
Size: 3 genes in 2 operons
Method: comparative genomics reconstruction; positions are relative to the first gene's start codon

Regulated operons:
- groL2. Sites: CTTGCAGTCGGTAGGCCTGAGTGCCAG at -184 (score 5.1); CTAGCACTTCCACATGGCAAGTGCCAG at -149 (score 5.2). Genes: groL2 (cauri_2263): Heat shock protein 60 family chaperone GroEL.
- groS-groL1. Site: CTAGCAGTCGCGAGGGTAGAGTGCTAG at -144 (score 5.5). Genes: groS (cauri_0474): Heat shock protein 60 family co-chaperone GroES; groL1 (cauri_0475): Heat shock protein 60 family chaperone GroEL.

Regulon: HrcA regulon
Biological process: Heat shock response
Effector: Heat shock
Regulator family: HrcA
Regulator locus tag: cauri_1810
Regulog: HrcA - Corynebacteriaceae
